Pathway figure: Ca2+-mediated regulation of autophagy in the heart
Paper: Regulation of cardiomyocyte autophagy by calcium. Soni Shaikh, et al. Am J Physiol Endocrinol Metab. 2016 Apr 15;310(8):E587-E596. PMC4835942, F1
Automatic matches of the figure's words to Homo sapiens gene names (unchecked): ATG5, ULK1, MTOR, TFEB, IGF1, CASR

Caption: Ca2+-mediated regulation of autophagy in the heart. A: the autophagic process. Autophagy begins with the formation of the initiation complex and nucleation of the phagophore, with both processes being stimulated by Ca2+. Conversely, elongation of the phagophore to form the autophagosome and its fusion with lysosomes is antagonized by Ca2+. Ultimately, autophagy leads to the lysosomal degradation of the autophagosome content. B: Ca2+-mediated autophagy regulation. Ca2+ from the endoplasmic reticulum (ER) stimulates the Ca2+/calmodulin-dependent protein kinase kinase-β (CaMKK)β/5′-AMP-activated protein kinase (AMPK) pathway, which inhibits mechanistic target of rapamycin (mTOR), thus prompting autophagy initiation. In contrast, Ca2+ transfer from ER to mitochondria stimulates ATP production, thereby inhibiting AMPK and preventing autophagy. Interestingly, the ER-mitochondria contact sites have been proposed as the hotspots for phagophore nucleation. Lysosomal-derived Ca2+, on the other hand, stimulates the calcineurin (CaN)/transcription factor EB (TFEB) pathway, leading to the transcription of ATG genes crucial for autophagy. C: Ca2+-mediated regulation of autophagy in the heart. Both insulin-like growth factor I (IGF-I) and inositol trisphosphate receptor (IP3R) signaling in the heart decrease the autophagic flux via increased Ca2+ transfer to mitochondria. Increased Ca2+-sensing receptor expression during angiotensin II (Ang II)-induced hypertrophy stimulates autophagy through the CaMKKβ/AMPK pathway. Decreased levels of ryanodine receptor (RyR) expression have been shown to increase or decrease autophagic flux, depending on whether RyR downregulation is global or heart specific. In the case of cardiovascular medication, T-type Ca2+ channel blockers have been reported to inhibit autophagy, whereas blockers of L-type Ca2+ channels display the opposite effect. ULK1, UNC-51-like autophagy-activating kinase 1; BECN1, beclin 1; LC3, light chain 3.
